Organism: Streptococcus sanguinis (strain SK36)

Member: Elongation factor P, gene efp (SSA_0450), UniProt A3CL43
  Location: Cytoplasm
  Function: Involved in peptide bond synthesis. Stimulates efficient translation and peptide-bond synthesis on native or reconstituted 70S ribosomes in vitro. Probably functions indirectly by altering the affinity of the ribosome for aminoacyl-tRNA, thus increasing their reactivity as acceptors for peptidyl transferase.
  Evidence for the pathway: by sequence model

Pathway: polypeptide chain elongation (protein biosynthesis) in Streptococcus sanguinis (strain SK36).
